MNXR192112: coniferin beta-D-glucosidase

Reaction: D-glucose + (E)-coniferol = 4-O-(beta-D-glucosyl)-(E)-coniferol + H2O
Mass and charge balanced.
EC numbers: 3.2.1.126 (coniferin beta-glucosidase); 3.2.1.21 (beta-glucosidase)

The same reaction in each source database:
- KEGG R02595 (coniferin beta-D-glucosidase): Coniferin + H2O <=> Coniferyl alcohol + D-Glucose
- MetaCyc CONIFERIN-BETA-GLUCOSIDASE-RXN: H2O + coniferin => coniferyl alcohol + D-glucopyranose
- Rhea 12252: 4-O-(beta-D-glucosyl)-(E)-coniferol + H2O = (E)-coniferol + D-glucose
- SABIO-RK 2501: H2O + Coniferin = D-Glucose + Coniferyl alcohol
- ModelSEED rxn01889 (Coniferin beta-D-glucosidase; R02595): H2O + Coniferin = D-Glucose + Coniferol
